Organism: Homo sapiens
Type: enzyme
EC: 3.4.19.13, 2.3.2.2, 3.4.19.14
General function: Involved in gamma-glutamyltransferase activity
Specific function: Cleaves the gamma-glutamyl peptide bond of glutathione conjugates, but maybe not glutathione itself. Converts leukotriene C4 (LTC4) to leukotriene D4 (LTD4).
Domains: G_glu_transpept (PF01019)

Reactions
A (5-L-glutamyl)-peptide + an amino acid = a peptide + a 5-L-glutamyl amino acid (experimental data)
reaction R00494 (experimental data)
Leukotriene C(4) + Water = leukotriene D(4) + Glutamic acid (experimental data)
Glutathione + L-Amino acid = Cysteinylglycine + (5-L-Glutamyl)-L-amino acid (experimental data; R01262)
(5-L-Glutamyl)-peptide + Taurine = Peptide + 5-L-Glutamyl-taurine (experimental data; R01687)
Leukotriene C4 + Amino acid = Leukotriene D4 + 5-L-Glutamyl amino acid (experimental data; R03867)
R-S-Glutathione + Water = R-S-Cysteinylglycine + Glutamic acid (experimental data; R03916)
reaction R03970 (experimental data)
reaction R03971 (experimental data)
(5-L-Glutamyl)-peptide + Se-Methylselenocysteine = Peptide + Gamma-Glutamyl-Se-methylselenocysteine (experimental data; R04935)

Associated metabolites
Cysteinylglycine; Glutathione; L-Glutamic acid; Taurine; Leukotriene C4; Famotidine; Carbon dioxide; Water; Leukotriene D4; Se-Methylselenocysteine; 5-L-Glutamyl-taurine; Gamma-Glutamyl-Se-methylselenocysteine; L-3-Cyanoalanine; gamma-Glutamyl-beta-cyanoalanine; Beta-Aminopropionitrile; gamma-Glutamyl-beta-aminopropiononitrile

Pathways
Arachidonic acid metabolism (map00590); Cyanoamino acid metabolism (map00460); Glutathione metabolism (map00480); leukotriene D4 biosynthesis; Taurine and hypotaurine metabolism (map00430)

Gene Ontology
Biological process: inflammatory response; glutathione metabolic process; glutathione biosynthetic process; leukotriene biosynthetic process
Cellular component: anchored to external side of plasma membrane; integral to membrane
Function: catalytic activity; transferase activity; transferase activity, transferring acyl groups; transferase activity, transferring amino-acyl groups; gamma-glutamyltransferase activity
Molecular function: hydrolase activity; gamma-glutamyltransferase activity

References
PMID 15489334

Protein: Gamma-glutamyltransferase 5 (gene GGT5, UniProt P36269, HMDBP09343, locus 22q11.23); also called GGT 5, Gamma-glutamyl transpeptidase-related enzyme, Gamma-glutamyltransferase-like activity 1, Gamma-glutamyltranspeptidase 5, Glutathione hydrolase 5, Leukotriene-C4 hydrolase, GGT-rel